Phylloquinol Biosynthesis (MetaCyc pathway class)

ModelSEED biochemistry holds 17 reactions in this class.

Broader classes: Quinol and Quinone Biosynthesis; Cofactor, Prosthetic Group, Electron Carrier, and Vitamin Biosynthesis

Narrower classes: 1,4-Dihydroxy-2-Naphthoate Biosynthesis; Phytyl Diphosphate Biosynthesis

Pathways whose reactions all fall in this class (4):
- 2-carboxy-1,4-naphthoquinol biosynthesis (8 reactions)
- geranylgeranyl diphosphate biosynthesis (1 reactions)
- phylloquinol biosynthesis (5 reactions)
- phytyl diphosphate biosynthesis (3 reactions)